Model of ARRDC3 and PAR1 trafficking
The α-arrestin ARRDC3 suppresses breast carcinoma invasion by regulating G protein–coupled receptor lysosomal sorting and signaling. Aleena K. S. Arakaki, et al. J Biol Chem. 2018 Mar 2;293(9):3350-3362. PMC5836114, F9

Model of ARRDC3 and PAR1 trafficking. Thrombin binds to and cleaves the PAR1 N terminus at arginine 41, exposing a new N-terminal domain that acts like a tethered ligand. Due to the irreversible proteolytic mechanism of PAR1 activation, internalization and lysosomal sorting is critical for termination of G protein signaling. Unlike most classic GPCRs, activated PAR1 is rapidly sorted from endosomes to lysosomes through a non-canonical pathway mediated by ARRDC3 and ALIX. In invasive breast cancer, activated PAR1 is internalized and recycled and fails to sort to lysosomes for degradation and consequently signals persistently, which promotes tumor cell invasion and growth. We discovered that loss of ARRDC3 of expression in invasive breast cancer is responsible for defective PAR1 trafficking that results in persistent signaling and cellular invasion.
